# TRIM25
Type: protein
Organism: Homo sapiens
Identifier: Q14258
Protein name: E3 ubiquitin/ISG15 ligase TRIM25

Curated causal relations that act on it:
- MAP3K13 (Mitogen-activated protein kinase kinase kinase 13) stabilizes TRIM25 by phosphorylation at Ser12 (CPLAEELsCSICLEP).
  Evidence (PMID 31186535; Homo sapiens, HEK-293T cell): Mechanistically, MAP3K13 phosphorylates the E3 ubiquitin ligase TRIM25 at Ser12 to decrease its polyubiquitination and proteasomal degradation.
- SRC (Proto-oncogene tyrosine-protein kinase Src) up-regulates the activity of TRIM25 by phosphorylation at Tyr278 (NSKFDTIyQILLKKK).
  Evidence (PMID 30100205; Homo sapiens, HEK-293T cell): Here, we demonstrated that TRIM25 interacted with c-Src and underwent tyrosine phosphorylation by c-Src kinase upon viral infection and the phosphorylation is required for the complete activation of RIG-I signaling. Analysis using a c-Src inhibitor and TRIM25 mutant, in which tyrosine 278 is substituted by phenylalanine (Y278F), suggested that the phosphorylation positively regulates K63-linked polyubiquitination of RIG-I and subsequent antiviral signaling.
- Ub:E2 (complex: E2 conjugating enzyme, Ubiquitin) up-regulates the activity of TRIM25 by ubiquitination.
  Evidence (PMID 34199813; Homo sapiens): The ubiquitination process is mediated sequentially by three classes of enzymes consisting of a Ub-activating enzyme E1, a Ub-conjugating enzyme E2, and a Ub ligase E3. Ub is first activated by E1 in an adenosine 5′-triphosphate (ATP)-dependent manner t
- LUBAC (complex: RNF31, RBCK1) destabilizes TRIM25 by polyubiquitination.
  Evidence (PMID 21292167; Homo sapiens, HEK-293 cell): HOIL-1L/HOIP LUBAC induces TRIM25 ubiquitination and degradation.Upon detection of viral RNA, retinoic acid-inducible gene I (RIG-I) undergoes TRIM25-mediated K63-linked ubiquitination, leading to type I interferon (IFN) production. In this study, we demonstrate that the linear ubiquitin assembly complex (LUBAC), comprised of two RING-IBR-RING (RBR)-containing E3 ligases, HOIL-1L and HOIP, independently targets TRIM25 and RIG-I to effectively suppress virus-induced IFN production. RBR E3 ligase domains of HOIL-1L and HOIP bind and induce proteasomal degradation of TRIM25, whereas the NZF domain of HOIL-1L competes with TRIM25 for RIG-I binding. Consequently, both actions by the HOIL-1L/HOIP LUBAC potently inhibit RIG-I ubiquitination and antiviral activity, but in a mechanistically separate manner.